Pentazocine (JP19/USP/INN)
KEGG drug D00498
Also called: Fortral (TN)

## Properties
* Formula: C19H27NO
* Exact mass: 285.2093
* Mol weight: 285.42

## Efficacy
* Analgesic, Opioid receptor agonist/antagonist

## Targets
* OPRK1
* OPRM1

## Pathways of the targets
* Neuroactive ligand-receptor interaction (hsa04080)

## Class
* Neuropsychiatric agent
* DG01564  Opioid receptor agonist
* Analgesic
* DG01984  Opioid analgesics

## Classification
* Anatomical Therapeutic Chemical (ATC) classification > N NERVOUS SYSTEM > N02 ANALGESICS > N02A OPIOIDS > N02AD Benzomorphan derivatives > N02AD01 Pentazocine
* Therapeutic category of drugs in Japan > 1  Agents affecting nervous system and sensory organs > 11  Agents affecting central nervous system > 114  Antipyretics and analgesics, anti-inflammatory agents > 1149  Others
* Drug groups > Neuropsychiatric agent > DG01564  Opioid receptor agonist > DG00819  Pentazocine
* Drug groups > Analgesic > DG01984  Opioid analgesics > DG00819  Pentazocine
* Target-based classification of drugs > G Protein-coupled receptors > Rhodopsin family > Opioid > OPRM1
* Target-based classification of drugs > G Protein-coupled receptors > Rhodopsin family > Opioid > OPRK1
* Drugs listed in the Japanese Pharmacopoeia > Chemicals
* Narcotics and psychotropics in Japan [br08308.html] > Psychotropics by Control Act Article 2 Table 31 (10 substances)

## Comment
* Benzomorphan derivative
* Same as: C07421
* Therapeutic category: 1149
* ATC code: N02AD01
* Chemical structure group: DG00819
* Product (DG00819): D00498<JP> D02227<JP>

## Cross-references
* CAS: 359-83-1
* PubChem: 7847564
* ChEBI: 7982
* LigandBox: D00498
* J-GLOBAL: J252.834G
